# Lymphocryptovirus DNA polymerase processivity factor
KEGG ortholog K25247
Symbol: BMRF1

Pathways
- Viral replication (map03240)

Functional classification
- KEGG Orthology (KO) > Brite Hierarchies > Viral protein families > Viral proteins
- Viral proteins > dsDNA viruses > Epstein-Barr virus (Human herpesvirus 4)

References
- Salamun SG et al. The Epstein-Barr Virus BMRF1 Protein Activates Transcription and Inhibits the DNA Damage Response by Binding NuRD. J Virol 93:e01070-19 (2019) PMID:31462557
